# DAHP Synthase AroF (Phospho-2-dehydro-3-deoxyheptonate aldolase, Tyr-sensitive, aroF, UniProt P00888)

Organism: Escherichia coli K-12
Cofactors: Zinc (II) ion
EC: 2.5.1.54
Copies in the complex: 4

## Function
Involved in catalytic activity. Stereospecific condensation of phosphoenolpyruvate (PEP) and D-erythrose-4-phosphate (E4P) giving rise to 3-deoxy-D- arabino-heptulosonate-7-phosphate (DAHP).

## Reactions it takes part in
3-deoxy-D-arabino-heptulosonate-7-phosphate synthase, tyrosine-repressible => DAHP Synthase AroF